cafestol
Homo sapiens, Comparative Toxicogenomics Database, MeSH C053400

Cafestol results in decreased expression of protein:
- BCL2, BCL2L1, CFLAR, MCL1 (PMID 21334318)

Cafestol results in increased activity of protein:
- CASP3 (PMID 21334318)

Cafestol affects the localization of protein:
- CYCS (PMID 21334318)

Interactions in context:
- BCL2 protein results in decreased susceptibility to cafestol (PMID 21334318)
- [cafestol co-treated with kahweol] results in increased expression of GSTM1 protein (PMID 11346484)
- MCL1 protein results in decreased susceptibility to cafestol (PMID 21334318)
- [cafestol co-treated with kahweol] results in decreased activity of SULT1A1 protein (PMID 15680679)
